Organism: Listeria monocytogenes serovar 1/2a (strain ATCC BAA-679 / EGD-e)

Member: S-adenosylmethionine:tRNA ribosyltransferase-isomerase, gene queA (lmo1531), UniProt Q8Y6Z9, EC 2.4.99.17
  7-aminomethyl-7-carbaguanosine(34) in tRNA + S-adenosyl-L-methionine = epoxyqueuosine(34) in tRNA + adenine + L-methionine + 2 H(+) [RHEA:32155]
  Location: Cytoplasm
  Function: Transfers and isomerizes the ribose moiety from AdoMet to the 7-aminomethyl group of 7-deazaguanine (preQ1-tRNA) to give epoxyqueuosine (oQ-tRNA).
  Evidence for the pathway: by sequence model
Member: Epoxyqueuosine reductase, gene queG (lmo0934), UniProt Q8Y8H0, EC 1.17.99.6
  epoxyqueuosine(34) in tRNA + AH2 = queuosine(34) in tRNA + A + H2O [RHEA:32159]
  Cofactors: cob(II)alamin, [4Fe-4S] cluster
  Location: Cytoplasm
  Evidence for the pathway: by sequence model
Member: Queuine tRNA-ribosyltransferase, gene tgt (lmo1530), UniProt Q8Y700, EC 2.4.2.29
  7-aminomethyl-7-carbaguanine + guanosine(34) in tRNA = 7-aminomethyl-7-carbaguanosine(34) in tRNA + guanine [RHEA:24104]
  Cofactors: Zn(2+)
  Evidence for the pathway: by sequence model

Pathway: tRNA-queuosine biosynthesis (trna modification) in Listeria monocytogenes serovar 1/2a (strain ATCC BAA-679 / EGD-e).
